Organisms with evidence: Homo sapiens, Bacillus subtilis subsp. subtilis str. 168, Saccharomyces cerevisiae S288C, Escherichia coli str. K-12 substr. MG1655, Bacillus subtilis, Thermotoga maritima, Arabidopsis thaliana, Saccharomyces cerevisiae, Campylobacter jejuni subsp. jejuni NCTC 11168 = ATCC 700819, Lathyrus oleraceus, Mycobacterium tuberculosis H37Rv, Glycine max, Methanocaldococcus jannaschii, Halobacterium salinarum, Aquifex aeolicus VF5, Chlamydia trachomatis
Source: MetaCyc
The source copy stores no step order; order and directions below are inferred from shared metabolites.

Steps:
1. 2 ATP + L-glutamine + hydrogencarbonate + H2O => L-glutamate + carbamoyl phosphate + 2 ADP + phosphate + 2 H+ (EC 6.3.5.5)
   enzyme: carbamoyl-phosphate synthetase, gene not recorded (protein carbamoyl-phosphate synthetase A large subunit + carbamoyl-phosphate synthetase A small subunit); cofactors: Mg2+; activated by K+; inhibited by tetraethylammonium, triethanolamine, Li+, tris, L-arginine, tetramethylammonium
   enzyme: glutamine-dependent carbamoyl-phosphate synthase [Homo sapiens], encoded by CAD (P27708); located in cytoplasm
   enzyme: carbamoyl-phosphate synthase (glutamine-hydrolysing) [Bacillus subtilis], encoded by pyrAA (BSU15510) + pyrAB (BSU15520)
   enzyme: carbamoyl phosphate synthase [Saccharomyces cerevisiae], encoded by URA2 (YJL130C); inhibited by UTP (allosteric); located in cytosol
   enzyme: carbamoyl phosphate synthetase [Escherichia coli], encoded by carB (b0033) + carA (b0032); cofactors: Mg2+; activated by L-ornithine (allosteric), IMP (allosteric), ammonium (allosteric), K+; inhibited by UMP (allosteric), acivicin, cyanate (competitive), 6-diazo-5-oxo-L-norleucine, L-2-amino-4-oxo-5-chloropentanoate, L-azaserine; located in cytosol
   enzyme: carbamoyl-phosphate synthetase [Saccharomyces cerevisiae], encoded by CPA1 (YOR303W) + CPA2 (YJR109C)
   enzyme: carbamoyl phosphate synthetase [Bacillus subtilis], encoded by carB, carA
2. L-aspartate + carbamoyl phosphate <=> H+ + N-carbamoyl-L-aspartate + phosphate (EC 2.1.3.2)
   enzyme: aspartate transcarbamylase [Thermotoga maritima], encoded by pyrBI (TM_1642)
   enzyme: aspartate carbamoyltransferase [Arabidopsis thaliana], encoded by AT3G20330 (At3g20330)
   enzyme: aspartate carbamoyltransferase [Saccharomyces cerevisiae], encoded by URA2 (YJL130C); activated by UTP (allosteric); located in cytosol
   enzyme: aspartate carbamoyltransferase [Homo sapiens], encoded by CAD (P27708); located in cytoplasm
   enzyme: aspartate carbamoyltransferase [Bacillus subtilis], encoded by pyrB (BSU15490)
   enzyme: aspartate carbamoyltransferase [Escherichia coli], encoded by pyrB (b4245) + pyrI (b4244); activated by ATP (allosteric); inhibited by N-(phosphonacetyl)-L-aspartate (competitive), succinate (competitive), CTP (allosteric); located in cytosol
3. H+ + N-carbamoyl-L-aspartate <=> (S)-dihydroorotate + H2O (EC 3.5.2.3)
   enzyme: dihydroorotase [Escherichia coli], encoded by pyrC (b1062); cofactors: Zn2+; located in cytosol
   enzyme: dihydrooratase [Saccharomyces cerevisiae], encoded by URA4 (YLR420W)
   enzyme: dihydroorotase [Homo sapiens], encoded by CAD (P27708); located in cytoplasm
   enzyme: dihydroorotase [Bacillus subtilis], encoded by pyrC (BSU15500)
4. an electron-transfer quinone [out] + (S)-dihydroorotate => an electron-transfer quinol [out] + orotate (EC 1.3.5.2)
   enzyme: dihydroorotate dehydrogenase [Arabidopsis thaliana], encoded by PYRD (At5g23300)
   enzyme: dihydroorotate dehydrogenase [Escherichia coli], encoded by pyrD (b0945); cofactors: FMN; inhibited by orotate (competitive); located in cytosol, inner membrane (sensu Gram-negative Bacteria)
5. 5-phospho-α-D-ribose 1-diphosphate + orotate <=> orotidine 5'-phosphate + diphosphate (EC 2.4.2.10)
   enzyme: orotate phosphoribosyltransferase [Saccharomyces cerevisiae], encoded by URA5 (YML106W), URA10 (YMR271C)
   enzyme: orotate phosphoribosyltransferase [Escherichia coli], encoded by pyrE (b3642); cofactors: Mg2+; located in cytosol
   enzyme: orotate phosphoribosyltransferase [Bacillus subtilis], encoded by pyrE (BSU15560)
   enzyme: orotate phosphoribosyltransferase [Arabidopsis thaliana], encoded by PYRE-F (At3g54470)
6. orotidine 5'-phosphate + H+ => UMP + CO2 (EC 4.1.1.23)
   enzyme: orotidine-5'-phosphate decarboxylase [Arabidopsis thaliana], encoded by PYRE-F (At3g54470)
   enzyme: orotidine-5'-phosphate decarboxylase [Escherichia coli], encoded by pyrF (b1281); inhibited by 6-phosphonouridine 5'-monophosphate (competitive); located in cytosol
   enzyme: orotidine-5'-phosphate decarboxylase [Saccharomyces cerevisiae], encoded by URA3 (YEL021W); inhibited by 1-(5'-phospho-β-D-ribofuranosyl)barbiturate
   enzyme: orotidine 5'-phosphate decarboxylase [Bacillus subtilis], encoded by pyrF (BSU15550)
7. ATP + UMP => ADP + UDP (EC 2.7.4.22, 2.7.4.14)
   enzyme: UMP kinase [Escherichia coli], encoded by pyrH (b0171); activated by GTP (allosteric); inhibited by UTP (competitive); located in cytosol
   enzyme: UMP kinase [Homo sapiens], encoded by CMPK1 (P30085)
   enzyme: UMP kinase [Saccharomyces cerevisiae], encoded by URA6 (YKL024C); located in cytosol, nuclear lumen
   enzyme: UMP kinase [Arabidopsis thaliana], encoded by PYR6 (At5g26667); inhibited by P1,P5-bis(5'-adenosyl) pentaphosphate (competitive)
8. UDP + a reduced thioredoxin => dUDP + an oxidized thioredoxin + H2O (EC 1.17.4.1)
   enzyme: UDP reductase [Saccharomyces cerevisiae], encoded by RNR2 (YJL026W) + RNR4 (YGR180C) + RNR1 (YER070W), RNR3 (YIL066C)
   enzyme: UDP reductase [Homo sapiens], encoded by RRM1 (P23921) + RRM2 (P31350); cofactors: binuclear non-heme iron cluster; located in cytosol
   enzyme: UDP reductase [Arabidopsis thaliana], encoded by RNR1 (At2g21790) + RNR2A (At3g23580); cofactors: binuclear non-heme iron cluster
   enzyme: UDP reductase [Escherichia coli], encoded by nrdA (b2234) + nrdB (b2235); located in cytosol
9. ATP + dUDP => ADP + dUTP (EC 2.7.4.6)
   enzyme: dUDP kinase [Arabidopsis thaliana], encoded by NDPK1 (At4g09320)
   enzyme: dUDP kinase [Homo sapiens], encoded by NME1 (P15531) + NME2 (P22392)
   enzyme: dUDP kinase [Escherichia coli], encoded by ndk (b2518); located in cytosol
   enzyme: dUDP kinase [Saccharomyces cerevisiae], encoded by YNK1 (YKL067W)
10. dUTP + H2O => H+ + dUMP + diphosphate (EC 3.6.1.23, 3.6.1.9)
   enzyme: dUTP diphosphatase [Campylobacter jejuni], encoded by dut (Q0P8G4); cofactors: Mg2+; inhibited by 2'-deoxyuridine 5'-α,β-imido-diphosphate, dUMP
   enzyme: dUTP diphosphatase [Arabidopsis thaliana], encoded by DUT (At3g46940); cofactors: Mg2+
   enzyme: dUTP diphosphatase [Escherichia coli], encoded by dut (b3640); cofactors: Mg2+; inhibited by EGTA, dUDP (competitive), o-phenanthroline, EDTA, 2'-deoxyuridine 5'-α,β-imido-diphosphate (competitive); located in cytosol
   enzyme: dUTP pyrophosphohydrolase [Escherichia coli], encoded by nudI (b2251); located in cytosol
   enzyme: deoxyuridine 5'-triphosphate nucleotidohydrolase [Homo sapiens], encoded by DUT (P33316); cofactors: Mg2+; located in mitochondrion, nucleus
11. a 5,10-methylenetetrahydrofolate + dUMP => dTMP + a 7,8-dihydrofolate (EC 2.1.1.45)
   enzyme: thymidylate synthase [Escherichia coli], encoded by thyA (b2827); cofactors: Mg2+; activated by 2-mercaptoethanol; inhibited by a 5,10-methylenetetrahydrofolate (competitive); located in cytosol
   enzyme: 5,10-methylenetetrahydrofolate:dUMP C-methyltransferase [Pisum sativum], encoded by dhfrts1 (Q8L6F0)
   enzyme: dTMP synthase [Mycobacterium tuberculosis], encoded by thyA (Rv2764c); inhibited by 1843U89, F-dUMP
   enzyme: thymidylate synthase [Glycine max], encoded by DHFR-TS (P51820)
   enzyme: thymidylate synthase [Methanocaldococcus jannaschii], encoded by MJ0757
   enzyme: thymidylate synthase [Homo sapiens], encoded by TYMS (OK/SW-cl.29)
12. ATP + dTMP => ADP + dTDP (EC 2.7.4.12, 2.7.4.13, 2.7.4.9)
   enzyme: dTMP kinase [Escherichia coli], encoded by tmk (b1098); cofactors: Mg2+; inhibited by ammonium, 5-iodo-2'-dUMP (competitive), dCTP, ATP, dTTP, K+, dUMP (competitive), Na+; located in cytosol
   enzyme: thymidylate kinase [Homo sapiens], encoded by DTYMK (P23919)
   enzyme: thymidylate kinase [Saccharomyces cerevisiae], encoded by CDC8 (YJR057W)
   enzyme: thymidylate kinase [Arabidopsis thaliana], encoded by TMPK (At5g59440); located in cytosol, mitochondrial lumen
   enzyme: dTMP kinase [Mycobacterium tuberculosis], encoded by tmk (Rv3247c); cofactors: Mg2+; inhibited by 3'-azido-3'-deoxythymidine 5'-phosphate (competitive)
13. ATP + dTDP => ADP + dTTP (EC 2.7.4.6)
   enzyme: dTDP kinase [Escherichia coli], encoded by adk (b0474), ndk (b2518); located in cytosol
   enzyme: dTDP kinase [Homo sapiens], encoded by NME1 (P15531) + NME2 (P22392)
   enzyme: dTDP kinase [Halobacterium salinarum], encoded by ndk (VNG_1160G); cofactors: Mg2+
   enzyme: dTDP kinase [Arabidopsis thaliana], encoded by NDPK1 (At4g09320)
   enzyme: dTDP kinase [Saccharomyces cerevisiae], encoded by YNK1 (YKL067W)
14. H2O + CTP => H+ + phosphate + CDP (EC 3.6.1.15)
   enzyme: CTP triphosphatase [Homo sapiens], encoded by NTPCR (Q9BSD7)
   enzyme: CTP phosphatase [Aquifex aeolicus], encoded by THEP1 (aq_1292)
   enzyme: CTP triphosphatase, gene not recorded (protein nucleoside-triphosphatase); cofactors: Mn2+, Mg2+; inhibited by ADP (competitive), diphosphate (noncompetitive), sodium fluoride, vanadate
15. CDP + a reduced thioredoxin => dCDP + an oxidized thioredoxin + H2O (EC 1.17.4.1)
   enzyme: CDP reductase [Arabidopsis thaliana], encoded by RNR1 (At2g21790) + RNR2A (At3g23580); cofactors: binuclear non-heme iron cluster
   enzyme: CDP reductase [Saccharomyces cerevisiae], encoded by RNR2 (YJL026W) + RNR4 (YGR180C) + RNR1 (YER070W), RNR3 (YIL066C)
   enzyme: CDP reductase [Escherichia coli], encoded by nrdA (b2234) + nrdB (b2235); located in cytosol
   enzyme: CDP reductase [Thermotoga maritima], encoded by nrdJ (O33839); cofactors: adenosylcobalamin; activated by dATP, Mg2+, Ca2+
   enzyme: CDP reductase [Homo sapiens], encoded by RRM1 (P23921) + RRM2 (P31350); cofactors: binuclear non-heme iron cluster; located in cytosol
   enzyme: CDP reductase [Chlamydia trachomatis], encoded by nrdB (CT_828) + nrdA (CT_827); activated by L-dithiothreitol, ATP, Mg2+; inhibited by dATP, hydroxyurea
16. ATP + dCDP => ADP + dCTP (EC 2.7.4.6)
   enzyme: dCDP kinase [Escherichia coli], encoded by adk (b0474), ndk (b2518); located in cytosol
   enzyme: dCDP kinase [Saccharomyces cerevisiae], encoded by YNK1 (YKL067W)
   enzyme: dCDP kinase [Homo sapiens], encoded by NME1 (P15531) + NME2 (P22392)
   enzyme: dCDP kinase [Arabidopsis thaliana], encoded by NDPK1 (At4g09320)
17. ATP + UDP => ADP + UTP (EC 2.7.4.6)
   enzyme: UDP kinase [Saccharomyces cerevisiae], encoded by YNK1 (YKL067W)
   enzyme: UDP kinase [Homo sapiens], encoded by NME1 (P15531) + NME2 (P22392)
   enzyme: UDP kinase [Escherichia coli], encoded by ndk (b2518); located in cytosol
   enzyme: UDP kinase [Escherichia coli], encoded by adk (b0474); inhibited by AMP; located in cytosol
   enzyme: UDP kinase [Arabidopsis thaliana], encoded by NDPK1 (At4g09320)
18. ATP + UTP + L-glutamine + H2O => 2 H+ + ADP + phosphate + CTP + L-glutamate (EC 6.3.4.2)
   enzyme: CTP synthetase [Bacillus subtilis], encoded by pyrG (BSU37150)
   enzyme: CTP synthase [Homo sapiens], encoded by CTPS2 (Q9NRF8), CTPS1 (P17812)
   enzyme: CTP synthetase [Escherichia coli], encoded by pyrG (b2780); cofactors: Mg2+; activated by GTP (allosteric); inhibited by thiourea dioxide (irreversible), NADH, CTP (competitive), 2-thiouridine 5'-triphosphate (competitive), NADPH, gemcitabine 5'-triphosphate (competitive), GTP (allosteric), L-glutamate-5-semialdehyde (mixed); located in cytosol

Genes (59): CAD, pyrAA, pyrAB, URA2, carB, carA, CPA1, CPA2, pyrBI, AT3G20330, pyrB, pyrI, pyrC, URA4, PYRD, pyrD, URA5, pyrE, URA10, PYRE-F, pyrF, URA3, pyrH, CMPK1, URA6, PYR6, RNR2, RNR4, RNR1, RRM1, RRM2, RNR2A, nrdA, nrdB, RNR3, NDPK1, NME1, NME2, ndk, YNK1, dut, DUT, nudI, thyA, dhfrts1, DHFR-TS, MJ0757, TYMS, tmk, DTYMK, CDC8, TMPK, adk, NTPCR, THEP1, nrdJ, pyrG, CTPS2, CTPS1

This is the pathway superpathway of pyrimidine deoxyribonucleotides de novo biosynthesis

Identifier: PWY-7211
Pathway class: Pyrimidine Deoxyribonucleotide De Novo Biosynthesis
Sub-pathways: UTP and CTP de novo biosynthesis; UMP biosynthesis I; superpathway of pyrimidine ribonucleotides de novo biosynthesis; pyrimidine deoxyribonucleotides de novo biosynthesis I
Linked pathways: L-glutamine -> L-glutamine biosynthesis I; L-aspartate -> L-aspartate biosynthesis
Expected taxonomic range: Eukaryota; Bacteria; Archaea
Key reactions: dihydroorotate dehydrogenase; thymidylate synthase; dihydroorotate dehydrogenase; dihydroorotate dehydrogenase
